Regulator: SP1 (Sp1 transcription factor)
Organism: Homo sapiens
Source: CollecTRI2 (part 1 of 3)
Regulator class: DNA-binding transcription factor
Content: signed links from curated resources and from text mining of abstracts (ExTRI2); counts in brackets are statements of an increase or a decrease

Activated targets (692):
- CXCL14: ExTRI2, TRRUST, CytReg (4 up, 0 down); PMID 22382027
- B4GALT4: ExTRI2; PMID 30082623, 28228616
- BACE1: ExTRI2, TRRUST, GOA (2 up, 0 down); PMID 21712774, 22275252, 15681800, 15857888, 14701757, 21557719
- CSF2: CytReg, NTNU Curated; PMID 11418664, 8524292
- FTMT: TFactS
- IL1A: HTRI, TFactS, CytReg, NTNU Curated, DoRothEA_A (2 up, 0 down); PMID 15863387, 17906119, 17312152
- ALDH3A1: TFactS; PMID 10591537
- ZFAS1: ExTRI2; PMID 34268302
- GP6: ExTRI2, SIGNOR (3 up, 0 down); PMID 12359731, 15701720
- STARD3: TRRUST, GEREDB, DoRothEA_A (3 up, 0 down); PMID 12802284
- PAPSS2: TFactS; PMID 10604
- PDIA3: NTNU Curated; PMID 8503862
- SLC23A1: ExTRI2; PMID 27932501
- SOD3: NTNU Curated (2 up, 0 down); PMID 15451065
- IL23A: ExTRI2; PMID 35198762, 9032303
- CDH1: ExTRI2, TFactS; PMID 36372331
- NFKBIA: TFactS
- GAPDH: NTNU Curated; PMID 21338575
- CBS (cystathionine beta-synthase): TRRUST, SIGNOR (2 up, 0 down); PMID 11415440, 14670973, 20392694, 12427542
- GGH: TFactS, SIGNOR (2 up, 0 down); PMID 31739835
- MMP9: ExTRI2, TRRUST, TFactS, DoRothEA_A (8 up, 0 down); PMID 19616522, 21963718, 11060311, 18357389, 7860222, 24755270, 29748291, 23799155 and 7 more
- BSG: HTRI, TRRUST, TFactS, GEREDB, NTNU Curated, DoRothEA_A (4 up, 0 down); PMID 20384626, 11814679, 20629990, 24906624
- MPO: HTRI, TRRUST, DoRothEA_A (2 up, 0 down); PMID 8662930, 17521322, 12057865
- KIF2C: TRRUST, TFactS, DoRothEA_A (3 up, 0 down); PMID 18440323
- CD44: TRRUST, DoRothEA_A (2 up, 0 down); PMID 12972613
- HCN2: TRRUST, GEREDB, DoRothEA_A (2 up, 0 down); PMID 19471099
- PARP1: TFactS, NTNU Curated (2 up, 0 down); PMID 15777284, 17961220, 11278663
- CYP2E1: ExTRI2; PMID 23519123
- NF2: GEREDB; PMID 11827459
- APOE (apolipoprotein E): TRRUST, TFactS, GEREDB, DoRothEA_A (2 up, 0 down); PMID 11229886, 2188976
- TBXA2R: HTRI, TRRUST, TFactS, SIGNOR, DoRothEA_A (4 up, 0 down); PMID 18698092, 19747485
- CCND1: ExTRI2, HTRI, TRRUST, TFactS, NTNU Curated, DoRothEA_A (3 up, 2 down); PMID 9637785, 19755513, 10908361, 11024050, 22334592, 22415074, 10497251, 9584162 and 2 more
- CLU: TFactS
- IL24 (interleukin 24): NTNU Curated (2 up, 0 down); PMID 20383178
- PARK7: TFactS
- DLK1 (delta like non-canonical Notch ligand 1): TFactS
- ASF1B: NTNU Curated; PMID 17328667
- TNK1: NTNU Curated; PMID 19481140
- LDHA: TRRUST, DoRothEA_A (2 up, 0 down); PMID 9723176
- CES1: HTRI, TRRUST, NTNU Curated, DoRothEA_A; PMID 18305377, 11409902, 11337511, 18328811
- ARF6 (ARF GTPase 6): TRRUST; PMID 19642173
- TNFRSF10B: ExTRI2, TRRUST, TFactS, DoRothEA_A (3 up, 0 down); PMID 20515942, 18097593, 20354117, 26469969
- FSCN1: ExTRI2, NTNU Curated; PMID 20502940
- SOCS1 (suppressor of cytokine signaling 1): TRRUST, GEREDB, DoRothEA_A (2 up, 0 down); PMID 20644166
- ST3GAL5: ExTRI2, GEREDB (2 up, 0 down); PMID 15890474, 23050851
- TBX21: ExTRI2, TRRUST; PMID 17075044, 24960164
- EVPL: TFactS
- SERPINE1: HTRI, TRRUST, TFactS, DoRothEA_A (3 up, 0 down); PMID 15039136, 8342330, 1634545, 10880342, 11251188
- MAGEA11: NTNU Curated; PMID 23839233
- RET: ExTRI2; PMID 12406571
- LYZ: TRRUST, NTNU Curated; PMID 15504356
- MMP3: ExTRI2; PMID 27600876
- ERBB2 (erb-b2 receptor tyrosine kinase 2): TRRUST; PMID 12802284, 22553354
- CXCL8: CytReg (2 up, 0 down); PMID 21925595
- PTGS2: ExTRI2, TRRUST, NTNU Curated, DoRothEA_A (9 up, 1 down); PMID 15767339, 10825178, 16840740, 17012241, 17616668, 23635401, 37092523, 27600876
- PLAU: HTRI, TRRUST, TFactS, NTNU Curated, DoRothEA_A (5 up, 0 down); PMID 10361124, 21076612, 21567400, 23978400
- HNF4A: TRRUST, TFactS, NTNU Curated, DoRothEA_A (2 up, 1 down); PMID 23307400, 20100814, 15651981
- HRAS: ExTRI2, TRRUST, TFactS, NTNU Curated, DoRothEA_A (2 up, 0 down); PMID 21931711, 3012774, 1776841
- CEND1: GEREDB; PMID 16181419
- PRM1: TRRUST; PMID 18721868
- KLF8: HTRI, TRRUST, NTNU Curated, DoRothEA_A (3 up, 0 down); PMID 18353772
- MACROD1: TRRUST, TFactS, GEREDB, DoRothEA_A (3 up, 0 down); PMID 18206366, 15691879
- ASAH1 (N-acylsphingosine amidohydrolase 1): ExTRI2; PMID 21493710
- DDIT3: TFactS, NTNU Curated; PMID 8702804, 17049495
- EEF1A1: GEREDB; PMID 7961976
- LIPA: NTNU Curated; PMID 9799798
- CDC25A: TFactS; PMID 16598773
- ZNF32: ExTRI2; PMID 27763636
- NDUFV1: TRRUST, SIGNOR (3 up, 0 down); PMID 17786189
- ITGA2: HTRI, TRRUST, TFactS, DoRothEA_A; PMID 11313353, 8887648, 11238113, 20100814
- CES3: GEREDB; PMID 11337511
- APOC3: ExTRI2, TRRUST, NTNU Curated; PMID 7640286, 11802721
- SPHK1: ExTRI2; PMID 17555548
- UGCG: TRRUST, SIGNOR (3 up, 0 down); PMID 15342415
- HHEX: GEREDB, Pavlidis2021 (2 up, 0 down); PMID 11726291, 10767553
- RFC1: TFactS; PMID 10528
- FGFR4: GEREDB; PMID 11981041, 15475466
- FOLR1 (folate receptor alpha): TRRUST, GEREDB, NTNU Curated; PMID 12566316, 17192405
- STK38: NTNU Curated; PMID 23886587
- MAOA: TFactS, GEREDB, NTNU Curated (2 up, 0 down); PMID 15654081, 19661285, 7996184, 16728402
- NR5A1: TRRUST, TFactS, GEREDB; PMID 9013759, 12390883
- PGR: ExTRI2, HTRI, TRRUST, NTNU Curated, DoRothEA_A (4 up, 0 down); PMID 10894148, 12706304, 15019994, 12554796, 20087433, 26585141
- MIP: TFactS, DoRothEA_A; PMID 12760745, 9421492
- CYP3A7: HTRI, TRRUST, GEREDB, NTNU Curated, DoRothEA_A; PMID 11495920
- CTAG1B (cancer/testis antigen 1B): NTNU Curated; PMID 17260018
- ITGA11 (integrin subunit alpha 11): TFactS, GEREDB; PMID 19913614, 16300938
- ALOX12: TRRUST, TFactS, DoRothEA_A (3 up, 0 down); PMID 9164849, 14518567, 16118214
- MMP11: ExTRI2, TRRUST, DoRothEA_A (3 up, 0 down); PMID 22227581, 35316219
- PIM1: TFactS, DoRothEA_A (2 up, 0 down)
- KLF6 (KLF transcription factor 6): NTNU Curated; PMID 16054710, 22609358
- ADAMTS13 (ADAM metallopeptidase with thrombospondin type 1 motif 13): NTNU Curated (2 up, 0 down); PMID 19925787
- E2F1 (E2F transcription factor 1): HTRI, TRRUST, TFactS, NTNU Curated, DoRothEA_A (5 up, 0 down); PMID 10446910, 12697671, 9054613
- PRSS50: TRRUST, GEREDB, DoRothEA_A (2 up, 1 down); PMID 18462069, 20506264
- CCN2: TRRUST, TFactS, DoRothEA_A (2 up, 0 down); PMID 12888575
- PCK1: TRRUST, TFactS, NTNU Curated, DoRothEA_A (3 up, 0 down); PMID 14744869
- ABCB8: TRRUST; PMID 21046154
- ADAM10: TRRUST, SIGNOR, DoRothEA_A (4 up, 0 down); PMID 21854868
- CCNG2: NTNU Curated; PMID 19753117
- CYP2J2: ExTRI2, NTNU Curated; PMID 15466638, 27286171
- SMAD7 (SMAD family member 7): TFactS; PMID 10843994
- SRF: TFactS, NTNU Curated; PMID 10602487, 10330138
- EIF2AK2: ExTRI2; PMID 21208652
- SLC7A5: ExTRI2, TRRUST; PMID 17023546, 26227476
- TNFRSF8: TFactS, GEREDB, DoRothEA_A (3 up, 0 down); PMID 11004694
- MKI67: NTNU Curated (6 up, 2 down); PMID 20963645, 21611785, 22125028, 22890831
- HPR: HTRI, TRRUST, DoRothEA_A (2 up, 0 down); PMID 12088866
- ATP1A2 (ATPase Na+/K+ transporting subunit alpha 2): TFactS, GEREDB; PMID 8243464
- HSD11B2: ExTRI2, TRRUST, NTNU Curated (4 up, 0 down); PMID 17551100, 23714681, 20427719, 21411560
- CD151: HTRI, TRRUST, SIGNOR, GEREDB, DoRothEA_A (5 up, 0 down); PMID 20149781
- LINC00511: ExTRI2; PMID 30973678
- IL10: ExTRI2, HTRI, TRRUST, TFactS, CytReg, NTNU Curated, DoRothEA_A (15 up, 0 down); PMID 20072143, 21309719, 11278848, 17202341, 10861063, 12847250, 15972681, 16871431 and 6 more
- PAX6: TRRUST, TFactS, DoRothEA_A (2 up, 0 down); PMID 11574690
- PCSK9: ExTRI2; PMID 29397939
- TGFB1: ExTRI2, TRRUST, TFactS, SIGNOR, CytReg, NTNU Curated, DoRothEA_A (13 up, 0 down); PMID 9580699, 22415074, 2808430, 23936544, 23437118, 27974707, 9837963, 27112839
- COL6A1: TFactS
- MIER1: NTNU Curated; PMID 15117948
- RARA: HTRI, TRRUST, TFactS, DoRothEA_A (3 up, 0 down); PMID 9626663
- FOS: HTRI, TRRUST, TFactS, DoRothEA_A (2 up, 0 down); PMID 9528985
- FGF10: GEREDB; PMID 20861353
- HBEGF: ExTRI2, TRRUST, TFactS, GEREDB (4 up, 0 down); PMID 22641673, 19201846, 15761212
- GHR: NTNU Curated; PMID 11390427
- MYC: TRRUST, TFactS, NTNU Curated, DoRothEA_A (3 up, 0 down); PMID 2057364, 8355712, 11470523, 2284094, 7753559, 8437848, 9492315
- BACH1: TFactS
- SLC7A11: ExTRI2; PMID 34288020
- HSPA1A: TFactS, DoRothEA_A (2 up, 0 down); PMID 1508207, 1717345, 2674689
- DNMT1: ExTRI2, TRRUST, TFactS, NTNU Curated (5 up, 3 down); PMID 19211935, 20570896, 19201992, 12071960, 23142053, 23457487
- SLC2A1: TFactS, SIGNOR, NTNU Curated (3 up, 0 down); PMID 20100814, 9148896, 10364200
- TAF7: HTRI, TRRUST, TFactS, GEREDB, DoRothEA_A (2 up, 0 down); PMID 12364593, 11340078
- OXTR: TRRUST, NTNU Curated, DoRothEA_A; PMID 22030357, 16254027
- DNASE2: TRRUST; PMID 12694199
- SPARC: TFactS, GEREDB; PMID 12821939
- CCL5: TRRUST, CytReg (5 up, 0 down); PMID 11259372, 19124744, 18367595
- ALOX15B: TRRUST, NTNU Curated, DoRothEA_A; PMID 15247906
- LHX3: ExTRI2; PMID 16179410
- F7: HTRI, TRRUST, NTNU Curated, DoRothEA_A; PMID 8618898, 9716591
- TLR2: ExTRI2, TRRUST (2 up, 0 down); PMID 18423053, 18583567, 30626802
- EXO1: GEREDB; PMID 12531389
- CENPH: TRRUST; PMID 22682030
- FGF2: NTNU Curated (2 up, 0 down); PMID 15158147, 19302822
- SPRR2A: TFactS
- TNFSF15: CytReg; PMID 15702971
- PDK4: NTNU Curated; PMID 16757381
- ADAMTS16 (ADAM metallopeptidase with thrombospondin type 1 motif 16): GEREDB; PMID 19635554
- CXCL12: ExTRI2, CytReg, GEREDB, NTNU Curated (5 up, 1 down); PMID 15808852, 21465475, 19745163, 36670936
- ADRA2A: NTNU Curated (1 up, 1 down); PMID 8613257
- UNG (uracil DNA glycosylase): TFactS, DoRothEA_A (2 up, 0 down)
- TBX20: ExTRI2 (3 up, 0 down); PMID 31138201
- CLDN4: ExTRI2, NTNU Curated (2 up, 0 down); PMID 23868418, 30353739
- MGP: GEREDB; PMID 19306294
- SCNN1G: TFactS, DoRothEA_A (2 up, 0 down)
- TIMP3: ExTRI2, TRRUST (4 up, 0 down); PMID 15468069, 20056610
- IGFBP3: TRRUST, TFactS, DoRothEA_A (2 up, 0 down); PMID 12200149
- MAT2A: ExTRI2, TRRUST, TFactS, NTNU Curated, DoRothEA_A (4 up, 0 down); PMID 11427482, 11124935
- DOK7: NTNU Curated (2 up, 0 down); PMID 21504746
- CTH: ExTRI2, GOA, NTNU Curated (4 up, 0 down); PMID 21659522, 16230075, 22244329, 22360859, 22034194
- TESC: NTNU Curated (3 up, 0 down); PMID 20540995
- ALDOC: TFactS
- NECTIN4 (nectin cell adhesion molecule 4): ExTRI2; PMID 37056066
- TNNC1: DoRothEA_A
- TACSTD2: ExTRI2; PMID 31196625
- CFTR: TRRUST, NTNU Curated; PMID 16877677, 17678620
- HGF: TRRUST, SIGNOR, NTNU Curated (6 up, 0 down); PMID 9223667, 37973952, 12482909
- IGF2 (insulin like growth factor 2): HTRI, TRRUST, TFactS, DoRothEA_A (2 up, 0 down); PMID 9610618, 11327698, 10606246, 11336542
- GRK2: TRRUST; PMID 12423667
- SLC19A2: ExTRI2, TRRUST, NTNU Curated; PMID 24525018, 12900388
- ITGAD: TRRUST, TFactS, DoRothEA_A (3 up, 0 down); PMID 10722744
- SOCS3: NTNU Curated; PMID 17636039
- MET: TRRUST, TFactS, SIGNOR, DoRothEA_A (5 up, 1 down); PMID 11910354, 21831840, 9223667
- TIMP4: ExTRI2 (2 up, 0 down); PMID 22216069
- FGG: TFactS
- ACTA2 (actin alpha 2, smooth muscle): NTNU Curated; PMID 16858008
- NDRG1: NTNU Curated; PMID 17909017
- UTRN: TRRUST, TFactS, DoRothEA_A (3 up, 0 down); PMID 11237613
- TNXB: HTRI, NTNU Curated (2 up, 0 down); PMID 18588874, 10631113
- WT1 (WT1 transcription factor): TRRUST, TFactS, DoRothEA_A (3 up, 0 down); PMID 18064385
- IL18: ExTRI2; PMID 22050194
- NTF4: GEREDB; PMID 16081678
- CYP7B1: HTRI, TRRUST, GEREDB, DoRothEA_A; PMID 11470525, 19729835
- CREM: TRRUST, DoRothEA_A (2 up, 0 down); PMID 21757709
- RAC2: TFactS, GEREDB; PMID 10098607
- MT1A: TFactS
- NECTIN2: Pavlidis2021; PMID 16250013
- PDPN: TFactS, GEREDB; PMID 17343736
- IL6: ExTRI2, TRRUST, CytReg, NTNU Curated (4 up, 1 down); PMID 18502099, 7499267, 17466942
- DUT: NTNU Curated; PMID 19015155
- SULT1A1: GEREDB; PMID 15383623
- CCND2 (cyclin D2): TRRUST, DoRothEA_A (2 up, 0 down); PMID 9339900, 11160217
- CD55: NTNU Curated; PMID 16951346
- CDK2: TFactS
- PON1: TRRUST, SIGNOR (3 up, 0 down); PMID 15380450
- ADRB1 (adrenoceptor beta 1): TFactS
- SLC9A2: HTRI, TRRUST, TFactS, DoRothEA_A; PMID 17561809, 11254504, 10442
- ZBTB7A: ExTRI2, GEREDB (3 up, 0 down); PMID 19723341, 19444642, 25192290
- HSD17B1: TRRUST, TFactS, DoRothEA_A (3 up, 0 down); PMID 9231796, 20100814
- ALOX5: HTRI, TRRUST, SIGNOR, GEREDB, DoRothEA_A (4 up, 0 down); PMID 2251250, 10436859, 19781662, 9062372, 20554538
- CDC25C (cell division cycle 25C): TFactS, DoRothEA_A (2 up, 0 down)
- JAK3: GEREDB; PMID 14976041
- TERF2: TRRUST; PMID 19783902
- EREG: NTNU Curated; PMID 12446600
- MIF: ExTRI2, HTRI, TRRUST, GEREDB, DoRothEA_A (3 up, 0 down); PMID 21087445, 18034423
- NCOA3: ExTRI2; PMID 23660594
- CDKN1B: HTRI, TRRUST, TFactS, NTNU Curated, DoRothEA_A (4 up, 0 down); PMID 12907235, 10072762, 10542271, 15064717, 16518840, 15951157, 22415074, 15899840
- PRKRA (protein activator of interferon induced protein kinase EIF2AK2): ExTRI2; PMID 17125937
- CTSL: HTRI, TRRUST, TFactS, DoRothEA_A (2 up, 0 down); PMID 11742542
- MVP: ExTRI2, NTNU Curated (2 up, 0 down); PMID 15047174, 23820674
- PADI1: HTRI, TRRUST, GEREDB, NTNU Curated, DoRothEA_A (4 up, 0 down); PMID 17851584
- CX3CL1: ExTRI2; PMID 16166554
- NFATC1: NTNU Curated; PMID 18156209
- ACHE (acetylcholinesterase (Yt blood group)): TFactS
- BMAL1 (basic helix-loop-helix ARNT like 1): NTNU Curated (2 up, 0 down); PMID 24030830
- MME: TRRUST, TFactS, DoRothEA_A (2 up, 0 down); PMID 14510963
- EZR: HTRI, TRRUST, DoRothEA_A (2 up, 0 down); PMID 19164283
- CCND3: NTNU Curated; PMID 10361118
- CD34 (CD34 molecule): TFactS, SIGNOR, GEREDB (3 up, 0 down); PMID 10989198
- PTH: ExTRI2, TFactS, NTNU Curated, DoRothEA_A; PMID 12810570, 15001549, 15890770
- STAR: TRRUST, TFactS, DoRothEA_A (2 up, 0 down); PMID 11111087, 15129808, 11250933
- TAL1: TFactS, GEREDB, DoRothEA_A (2 up, 0 down); PMID 8058326, 9786909
- AGTR1: HTRI, TRRUST, NTNU Curated, DoRothEA_A (6 up, 1 down); PMID 15507319, 11779634, 22282354, 11072083, 11416035, 18443233
- CEBPD: TFactS; PMID 20506344
- TXN: ExTRI2; PMID 16712525
- SIGIRR: TRRUST, DoRothEA_A (2 up, 0 down); PMID 21077278
- CIRBP: ExTRI2, NTNU Curated; PMID 23046908, 36189232
- TFRC: ExTRI2; PMID 37324938
- OAS2: ExTRI2; PMID 21208652
- MUC5B: ExTRI2, TFactS, NTNU Curated; PMID 17600309
- COL5A2: NTNU Curated; PMID 11348466
- CXCL1: TRRUST, TFactS, CytReg, DoRothEA_A (2 up, 0 down); PMID 11112786, 7479086
- STK11: TRRUST, DoRothEA_A; PMID 22412893, 23995788
- MMP28: TRRUST, TFactS, GEREDB, DoRothEA_A; PMID 11574168, 20144149
- LPL: TRRUST, NTNU Curated (4 up, 0 down); PMID 18793716, 9788252
- ESR1: ExTRI2, TRRUST, TFactS, NTNU Curated, DoRothEA_A; PMID 12237165, 21235772, 22622808, 12429135, 16679312, 19001520
- GDA (guanine deaminase): TRRUST, NTNU Curated; PMID 11369448
- PCYT1A: TFactS, SIGNOR, NTNU Curated (3 up, 0 down); PMID 20096375, 10744779, 12794070, 10216289
- GSTM2 (glutathione S-transferase mu 2): ExTRI2, TFactS; PMID 38050843, 21246532
- GNAI1: ExTRI2 (3 up, 0 down); PMID 12477854, 20186616, 17709745
- GCLC: TRRUST, DoRothEA_A (2 up, 0 down); PMID 15342415, 18245173
- RETN: ExTRI2, TRRUST, NTNU Curated (2 up, 0 down); PMID 20360975, 15338456, 16876120, 15864531
- APLNR: TRRUST; PMID 17309882
- SPRY2: TRRUST, TFactS, NTNU Curated, DoRothEA_A; PMID 14644509, 17599098
- CD14: TRRUST, TFactS, DoRothEA_A (3 up, 0 down); PMID 17203216, 11698458
- BRK1: ExTRI2, NTNU Curated; PMID 24680773
- CYBRD1: NTNU Curated; PMID 23814049
- PCNA: TFactS, DoRothEA_A (2 up, 0 down)
- DAPK2: TFactS; PMID 18521079
- MYCN: TRRUST, NTNU Curated (2 up, 1 down); PMID 14567977, 21123453, 22815527, 14645238
- FBN1: TRRUST, NTNU Curated; PMID 23860323
- CDKN2C: TFactS, NTNU Curated, DoRothEA_A (3 up, 0 down); PMID 12077144, 22504641
- SELP: GEREDB; PMID 9488441
- RPS27A: ExTRI2; PMID 24646001
- LOXL4: TRRUST; PMID 18949373
- LRP5 (LDL receptor related protein 5): HTRI, TRRUST, GEREDB, DoRothEA_A (3 up, 0 down); PMID 20141633
- EPO (erythropoietin): TRRUST, TFactS, NTNU Curated, DoRothEA_A (3 up, 0 down); PMID 14741200, 22138754
- KCNMB1: GEREDB, NTNU Curated (2 up, 0 down); PMID 19303925, 24914190
- SP1: TFactS, NTNU Curated (2 up, 0 down); PMID 17085651
- PRL (prolactin): ExTRI2, TFactS, GEREDB (2 up, 0 down); PMID 9349726, 9360988, 29273682
- HINFP: GEREDB; PMID 17826007
- SLC2A4 (solute carrier family 2 member 4): ExTRI2, TFactS, NTNU Curated; PMID 22016564, 30275758
- PDIA2: TRRUST; PMID 8503862
- CDKN1C: TFactS, NTNU Curated; PMID 18204075, 18513743
- NPR1: TFactS
- CXCL5: HTRI, TRRUST, CytReg, DoRothEA_A (4 up, 0 down); PMID 11559712
- CCL2: ExTRI2, TRRUST, TFactS, CytReg, NTNU Curated, DoRothEA_A (16 up, 0 down); PMID 10644332, 12488502, 10657660, 12682245, 10636866, 8630731, 17255531, 25108845 and 3 more
- SLC7A1: ExTRI2; PMID 20408811
- SMARCC1: GEREDB, NTNU Curated; PMID 16288722, 15187086
- F10 (coagulation factor X): HTRI, TRRUST, TFactS, DoRothEA_A (2 up, 0 down); PMID 8567696
- RORA (RAR related orphan receptor A): TRRUST, DoRothEA_A (2 up, 0 down); PMID 14742449
- CEP131: NTNU Curated; PMID 23137637
- ACACB: TFactS, NTNU Curated; PMID 12764144
- ASCL1: NTNU Curated; PMID 20599619
- NRP1: ExTRI2, NTNU Curated (3 up, 0 down); PMID 19590177, 20950431, 26405298
- DHCR24 (24-dehydrocholesterol reductase): TRRUST, SIGNOR (3 up, 0 down); PMID 22431021
- VEGFC: NTNU Curated; PMID 23242251
- RECQL4: TRRUST; PMID 15674334, 10552928
- GPC4: NTNU Curated; PMID 15297147
- KLF16 (KLF transcription factor 16): GEREDB, NTNU Curated (2 up, 0 down); PMID 18472212
- IL12A: CytReg (2 up, 0 down); PMID 12576336
- CD2AP: TRRUST, GEREDB; PMID 21604172, 18396147
- TMPO: TRRUST, DoRothEA_A (3 up, 0 down); PMID 19747485
- P2RX1: NTNU Curated; PMID 16529657
- PRNP: ExTRI2, TRRUST; PMID 18990686, 23131565, 20158453
- HSPA2: ExTRI2; PMID 18487360
- HMGCS2: NTNU Curated; PMID 12626711
- PDX1 (pancreatic and duodenal homeobox 1): TFactS; PMID 11278466
- MSX1: TFactS; PMID 10306
- FASLG (Fas ligand): ExTRI2, HTRI, TRRUST, TFactS, NTNU Curated, DoRothEA_A (9 up, 0 down); PMID 11970950, 12655294, 14563113, 15004200, 11053446, 10671224
- SCARF1: TFactS, NTNU Curated; PMID 11978792
- PLA2G4A: TFactS
- TNNT2: NTNU Curated (2 up, 0 down); PMID 16617124
- AKT1: ExTRI2; PMID 26886748
- PTHLH: HTRI, TRRUST, TFactS, DoRothEA_A (3 up, 0 down); PMID 8063775
- AXL: GEREDB; PMID 18522535
- CAV1: TRRUST, TFactS, NTNU Curated, DoRothEA_A; PMID 10684646, 15531587
- COL11A2: TRRUST; PMID 16734381
- ATP2A3: TRRUST, TFactS; PMID 22851172
- CHGA: ExTRI2, TRRUST, SIGNOR, NTNU Curated (6 up, 0 down); PMID 1819225, 12456801, 17889508, 9852054
- EAPP: HTRI, TRRUST, GEREDB, DoRothEA_A (3 up, 0 down); PMID 18588995
- LEP: TRRUST, TFactS, DoRothEA_A (2 up, 0 down); PMID 18559540, 12760745
- DNMT3B: TRRUST; PMID 15362956
- MUC5AC: ExTRI2, TRRUST, TFactS, DoRothEA_A (4 up, 0 down); PMID 12077147, 15533438, 20525715
- CLDN3: TRRUST; PMID 17986852
- ASNS: SIGNOR, NTNU Curated (2 up, 0 down); PMID 11867623, 19054556
- MMP14: ExTRI2, TRRUST, TFactS, GOA, GEREDB, NTNU Curated, DoRothEA_A (5 up, 1 down); PMID 15592504, 10721699, 17534446, 14979875, 18927121, 12093818, 18568943, 23394613 and 3 more
- HSD17B2: ExTRI2, HTRI, TRRUST, NTNU Curated, DoRothEA_A (3 up, 1 down); PMID 18270252, 16807381
- PER1: TFactS; PMID 10589
- PTTG1: TRRUST, TFactS, DoRothEA_A (3 up, 0 down); PMID 18339849, 14644503
- PIK3R2: ExTRI2; PMID 35637600
- OPRM1 (opioid receptor mu 1): HTRI, TRRUST, TFactS, NTNU Curated, Pavlidis2021, DoRothEA_A (4 up, 0 down); PMID 17990281, 11675004, 19765550, 19164126, 20385708
- POU5F1: NTNU Curated (2 up, 1 down); PMID 16149048, 8289783, 10512200
- CDK1: ExTRI2, TFactS, DoRothEA_A (2 up, 0 down); PMID 18311658
- GFER: HTRI, TRRUST, SIGNOR, DoRothEA_A (4 up, 0 down); PMID 18513187
- NPPA: NTNU Curated; PMID 9295358, 20874724
- CLCN2: NTNU Curated (2 up, 0 down); PMID 10198359, 12714379
- ITGA6: TFactS, GEREDB; PMID 11336792
- NOS3 (nitric oxide synthase 3): ExTRI2, HTRI, TRRUST, TFactS, GOA, NTNU Curated, DoRothEA_A (7 up, 0 down); PMID 12759366, 10713142, 12270858, 18624763, 15722551, 19105596, 10574932, 12684688 and 2 more
- GLS2: ExTRI2, TFactS; PMID 12444921
- KRT5: TRRUST, DoRothEA_A (2 up, 0 down); PMID 12024040
- KLK8: ExTRI2; PMID 33754057
- BRD7 (bromodomain containing 7): HTRI, TRRUST, DoRothEA_A (2 up, 0 down); PMID 19111069, 16792505
- ACTB: NTNU Curated; PMID 7621073
- CDKN1A: ExTRI2, HTRI, TRRUST, TFactS, GEREDB, NTNU Curated, DoRothEA_A (60 up, 8 down); PMID 14527674, 10649433, 15033443, 7499379, 12434298, 17026958, 10878024, 12665570 and 71 more
- MAPK1: NTNU Curated; PMID 12220517
- IL1B: TFactS, CytReg (2 up, 0 down); PMID 8977297
- FCER1G: GEREDB; PMID 18378679
- TP73: NTNU Curated; PMID 10574463
- MUC4: ExTRI2, TRRUST, GEREDB, DoRothEA_A; PMID 11418607, 15461591
- RUNX2: TFactS; PMID 19017640
- FN1: HTRI, TFactS, GEREDB, NTNU Curated, DoRothEA_A (4 up, 2 down); PMID 8803927, 9566920, 16341057, 1404598, 15908479, 7565693, 9671487, 10421838 and 4 more
- MGARP: ExTRI2, NTNU Curated; PMID 23209644
- B4GALT1: TRRUST, DoRothEA_A (2 up, 0 down); PMID 17557191
- SP3: TRRUST, TFactS, DoRothEA_A (2 up, 0 down); PMID 16024108
- EDNRB: TRRUST, GEREDB, DoRothEA_A (3 up, 0 down); PMID 16921166, 16623715
- RLIM: SIGNOR (2 up, 0 down); PMID 23650532
- SLC6A6: ExTRI2; PMID 26227476
- GJA1: TRRUST, TFactS, NTNU Curated, DoRothEA_A (2 up, 0 down); PMID 10421804, 19679555, 22549838
- WNT9A: NTNU Curated (2 up, 0 down); PMID 24778176
- SETDB1: ExTRI2, NTNU Curated (2 up, 0 down); PMID 17142323
- PLAUR: HTRI, TRRUST, TFactS, NTNU Curated, DoRothEA_A (3 up, 1 down); PMID 17317820, 16261846, 14660675, 11234878, 20736951, 7605992, 9988707
- B4GALT5: TRRUST; PMID 15263012, 16873896
- CFLAR: NTNU Curated; PMID 19223508
- ELF4: TRRUST, GEREDB; PMID 15907486
- KCNH2: TRRUST, NTNU Curated (3 up, 0 down); PMID 17311278
- PRLR: TFactS, GEREDB, NTNU Curated (2 up, 0 down); PMID 16651265, 21238538
- HK2: TFactS, NTNU Curated; PMID 15661808
- ACACA: ExTRI2, TFactS (2 up, 0 down); PMID 34575972
- SPP1: TRRUST, TFactS, NTNU Curated, DoRothEA_A; PMID 11126367, 24240095
- GSTP1: ExTRI2, TRRUST, TFactS, DoRothEA_A (3 up, 0 down); PMID 8557630, 22425687
- LCAT: HTRI, TRRUST, TFactS, NTNU Curated, DoRothEA_A; PMID 9610763
- SREBF1: ExTRI2, TRRUST, TFactS, NTNU Curated, DoRothEA_A (18 up, 0 down); PMID 20179320, 15462672, 15330762, 17449871, 19716432, 24458133, 20971080, 21696544 and 4 more
- SYP: TRRUST, NTNU Curated; PMID 12492469
- SOD2: ExTRI2, TRRUST, TFactS, SIGNOR, NTNU Curated, DoRothEA_A (7 up, 3 down); PMID 11853549, 18779124, 23500038, 10669635, 22009531, 11912921, 20061391, 16740634 and 2 more
- SNAI1: ExTRI2 (2 up, 0 down); PMID 28631560, 18691339
- ABCG2 (ATP binding cassette subfamily G member 2 (JR blood group)): TRRUST, NTNU Curated; PMID 21465479, 23996530
- ABCC6 (ATP binding cassette subfamily C member 6): GEREDB; PMID 16374464
